# GntR family transcriptional regulator, arabinose operon transcriptional repressor
KEGG ortholog K02103
Symbol: araR

Functional classification
* KEGG Orthology (KO) > Brite Hierarchies > Protein families: genetic information processing > Transcription factors
* Transcription factors > Prokaryotic type > Helix-turn-helix > GntR family

Genes in model organisms
* Bacillus subtilis subsp. subtilis 168: araR

Cross-references
* COG: COG1609

References
* Sa-Nogueira I and Mota LJ. Negative regulation of L-arabinose metabolism in Bacillus subtilis: characterization of the araR (araC) gene. J Bacteriol 179:1598-608 (1997) PMID:9045819
